Nutrient effects in activation of mTOR system and the end-organ results
Understanding the complex role of mTORC as an intracellular critical mediator of whole-body metabolism in anorexia nervosa: A mini review. Nada Alaaraj, et al. Acta Biomed. 2021;92(1):e2021170. PMC7975969, F2

Nutrient effects in activation of mTOR system and the end-organ results. Nutrient and hormones role (Insulin, IGF-1 and Leucine) in activating the mTORC1 signalling through two pathways. The first through insulin and growth factors activates a PI3K/Akt-mediated pathway. Akt regulates cell growth through its suppression effects on the TSC1/TSC2 complex and activating mTORC signalling. The second is by amino acids (mainly leucine) through Rag GTPases. Activated mTORC1 subsequently activates downstream S6K. Peripheral activation of mTOR signalling result in protein synthesis and suppression of ketogenesis, cellular proliferation (pancreas, growth plate and muscles), autophagy or lipid metabolism.

Candidate Homo sapiens genes, from OCR of the figure and alias matching: IRS1, PDK1, MTOR, RHEB, DEPTOR
